# The Sea Anemone Peptide Toxin, Class 1 (BgK) Family (TC 8.B.14)

Transporter Classification Database family. Class 8: Accessory Factors Involved in Transport; subclass 8.B: Ribosomally synthesized protein/peptide toxins/agonists that target channels and carriers. 11 transport systems.

8.B.14.1.1  Sea anemone Class 1 toxin, BgK of 37 aas It blocks channels containing Kv1 subunits; the 3-d structure is known (1BGKA) (Aneiros et al. 1993). See also Kolesova et al. 2023
Example: Bgk of Bunodosoma granuliferum (Red warty sea anemone) [Metazoa]
Protein: P29186 - Kappa-actitoxin-Bgr1a - Bunodosoma granuliferum (Red warty sea anemone) - Secreted
Structures: 1BGK
PMIDs: 8098956, 9063464, 9020148
Pfam: PF01549

8.B.14.1.2  ShK potassium channel toxin (3-d structure known (1BEI; 1C2U_A))
Example: ShK Toxin of Stoichactis helianthus (P29187) [Animals]
Protein: P29187 - Kappa-stichotoxin-She3a - Stichodactyla helianthus (Sun anemone) (Stoichactis helianthus) - Secreted
Structures: 1BEI, 1C2U, 1ROO, 2K9E, 4LFQ, 4LFS, 4Z7P, 5I5A, 5I5B, 5I5C
PMIDs: 7660365, 8599755, 9830012
Pfam: PF01549

8.B.14.1.3  Sea anemone voltage-sensitive K+ channel inhibitor, Actitoxin Aeq1a; of 36 aas. Also bolcks α-dendrotoxin binding (Minagawa et al. 1998).
Example: ShKT of Actina equina Beadlet anemone) [Animals (sea anemones)]
Protein: P81897 - Kappa-actitoxin-Aeq4a - Actinia equina (Beadlet anemone) - Secreted

8.B.14.1.4  Uncharacterized protein of 99 aas.
Example: UP of Ascaris suum (Pig roundworm) (Ascaris lumbricoides) [Animals (worms)]
Protein: U1M815 - Uncharacterized protein - Ascaris suum (Pig roundworm)

8.B.14.1.5  ShTK domain protein of 106 aas.
Example: ShTK domain protein of Necator americanus (Human hookworm) [Animals (worms)]
Protein: W2SYT5 - ShTK domain protein - Necator americanus (Human hookworm)

8.B.14.1.6  K+ channel blocker of 74 aas (Jouiaei et al. 2015). Inhibits voltage-gated potassium channels (Kv1.2/KCNA2) and facilitates acetylcholine release at the avian neuromuscular junction.
Example: Toxin of Heteractis magnifica (Magnificent sea anemone) (Radianthus magnifica) [Animals; sea anemones]
Protein: O16846 - Kappa-stichotoxin-Hmg1a - Heteractis magnifica (Magnificent sea anemone) (Radianthus magnifica) - 1 TMS - Secreted

8.B.14.2.1  Matrix metalloprotease 23 (MMP23), with a C-terminal K channel blocking Toxin Domain, TxD (residues 254 - 290; 37 aas). The NMR structure of the 37 aa toxin domain is available (2K72_A) (Rangaraju et al., 2010).
Example: MMP23 of Mus musculus (O88676) [Mammals]
Protein: Mmp23 (O88676) - Matrix metalloproteinase-23 - Mus musculus (Mouse) - 1 TMS - Endoplasmic reticulum membrane / Single-pass type II membrane protein

8.B.14.2.2  Matrix metalloproteinase-23, MMP23B, (ADAM23, MMP21 or MMP22) of 390 aas. It regulates the surface expression of several potassium channels by retaining them in the endoplasmic reticulum (Ohnishi et al. 2001; Costa et al. 2015). ADAM22 and ADAM23 have opposite effects on Kv1.1/Kv1.4 currents, ADAM23 inhbiting and ADAM22 activating. The relative expression of these proteins may shape the expression of K+ currents in different neuronal membrane domains (Lancaster et al. 2019).
Example: ADAM23 of Homo sapiens
Protein: MMP23B (O75900) - Matrix metalloproteinase-23 - Homo sapiens (Human) - 1 TMS - Endoplasmic reticulum membrane / Single-pass type II membrane protein

8.B.14.2.3  Matrix metalloproteinase-14, MMP14 or MT1-MMP, of 582 aas and 2 TMSs at the N- and C-termini. It mediates extracellular matrix (ECM) degradation following targetting and endocytosis into endolysosomes in a flotillin (TC# 8.A.21.3.1)-dependent process. MMP14 promotes cancerous growth and metastasis (Planchon et al. 2018).
Example: MMP14 of Homo sapiens
Protein: MMP14 (P50281) - Matrix metalloproteinase-14 - Homo sapiens (Human) - 2 TMS - Membrane / Single-pass type I membrane protein
Structures: 1BQQ, 1BUV, 2MQS, 3C7X, 3MA2, 3X23, 4P3C, 4P3D, 4QXU, 5H0U, 6CLZ, 6CM1

8.B.14.2.4  Karilysin, Kly, of 472 aas and 1 N-terminal TMS. Karilysin appears to be a major virulence factor of T. forsythia that contributes to evasion of the human immune response and periodontal disease.
Example: Kly of Tannerella forsythia (Bacteroides forsythus)
Protein: kly (D0EM77) - Karilysin - Tannerella forsythia (strain ATCC 43037 / JCM 10827 / CCUG 21028 A / KCTC 5666 / FDC 338) (Bacteroides forsythus) - 1 TMS - Secreted
Structures: 2XS3, 2XS4, 4IN9, 4R3V

8.B.14.2.5  Vitronectin, VTN, of 478 aas. Vitronectin is a cell adhesion and spreading factor found in serum and tissues. It interacts with glycosaminoglycans and proteoglycans. It is recognized by certain members of the integrin family and serves as a cell-to-substrate adhesion molecule. It is also an inhibitor of the membrane-damaging effect of the terminal cytolytic complement pathway. It captures and clears soluble precursors of the membrane attack complex (sMAC) (Menny et al. 2021).
Example: Vitronectin of Homo sapiens
Protein: VTN (P04004) - Vitronectin - Homo sapiens (Human) - Parasitophorous vacuole